# Primary cilium;Primary cilium transition zone
Organism: Homo sapiens
Source: HPA subcellular, main location

Members (2):
1. CEP83, MAP9